One subsystem of Curated model of A. baumannii AYE (BioModels MODEL2406250007), a genome-scale metabolic model of Acinetobacter baumannii AYE: 119 reactions.

Boundary reactions, extracellular space, both ways: L-Tyrosine; L-Valine; O2; Adenosine; Deoxyadenosine; Deoxyguanosine; Deoxyuridine; Xanthine; Ethanolamine; Citrate; L-Asparagine; L-Cysteine; L-Glutamine; Glycine; L-Isoleucine; L-Leucine; L-Lysine; L-Phenylalanine; L-Tryptophan.
Boundary reactions, extracellular space, leaves the system: D-Serine; Ornithine; Putrescine; Spermidine; CO2; Sodium; Nitrite; Urea CH4N2O; Choline; Cytidine; Deoxycytidine; Thymidine; H+; Maltose; D-Fructose; D-Glucose; D Gluconate; D-Mannitol; N-Acetyl-D-glucosamine; Guanosine; Uridine; Cytosine; Uracil; Taurine C2H7NO3S; Sucrose; Trehalose; D-Glycerate 2-phosphate; Glycine betaine; Benzoate; 3-Phospho-D-glycerate; Acetate; 2-Oxoglutarate; Formate; Fumarate; Succinate; Isocitrate; L-Malate; Glycolate; Nitrate; Phosphate; Sulfate; L-Alanine; L-Arginine; L-Aspartate; D-Alanine; D-Glutamate; L-Glutamate; L-Histidine; L-Methionine; L-Proline; Chloride; L-Serine; L-Threonine; Magnesium; H2O; Ammonium; L-Arabinose; D-Glucarate; D-Galactose; D-Mannose; Galactitol; D-Sorbitol; Glycerol; L-Fucose; D-Gluconate; Glycerol 3-phosphate; D-Xylose; L-Lactate; D-Glucose 6-phosphate; D-Ribose; L-Rhamnose; Melibiose; D-Aspartate; D-Glucosamine; 1,3-Propanediol; 2-Oxobutanoate; L-tartrate; D-Glucose 1-phosphate; D-Fructose 6-phosphate; Beta Methylglucoside; Ribitol; Maltotriose; Myo-Inositol; Propionate (n-C3:0); D-Galactarate; Glyoxylate; Inosine; Gly glu L; Acetoacetate; N-Acetyl-D-mannosamine; D-Malate; 4 Hydroxyphenylacetic acid C8H8O3; 3 Hydroxyphenylacetic acid; Tyramine; D-Allose; L-Lyxose; Pyruvate; D-Galacturonate; Phenethylamine; Lactose.

Subsystem: Extracellular exchange